Pathway figure: Human endogenous retrovirus-derived gene that can contribute to oncogenesis by activating the ERK pathway and inducing migration and invasion
Paper: A human endogenous retrovirus-derived gene that can contribute to oncogenesis by activating the ERK pathway and inducing migration and invasion. Cécile Lemaître, et al. PLoS Pathog. 2017 Jun;13(6):e1006451. PMC5501692, F3
Automatic matches of the figure's words to Homo sapiens gene names (unchecked): IER3, FOSL1, MYC, EGR1, ETV1, ETV4, ETV5, CCND1, FOS, SPRY2, DUSP4, DUSP6, SPRY4

Caption: (A) Overview of the ERK1/2 MAPK pathway (adapted from []). A broad range of extracellular stimuli can activate the ERK1/2 pathway which starts with the activation of Ras. Activated Ras in turn activates Raf, the first kinase in the pathway. Sequential phosphorylation (shown by a +P) and activation of downstream kinases MEK1/2 subsequently activates ERK1/2 which can then translocate to the cell nucleus where it phosphorylates early response targets (including EGR1, ETV4 and ETV5). These targets act as transcriptional activators of several genes. Genes identified in the microarray data presented in are highlighted in red. (B) Activation of ERK1/2 was directly tested in 293T cells transfected with HERV-K Env-Rec (or indicated control proteins). Western Blots were performed on cell lysates harvested 48 hours post transfection and membranes were probed for phosphorylated ERK1/2, stripped and stained again for the total form of the kinases. (NT: non transfected). Expression of both HERV-K and Ampho Envs was also confirmed.
